Curated chemical-gene interactions, Comparative Toxicogenomics Database
Organism: Homo sapiens

The compound results in increased expression of mRNA:
- COL1A1, ICAM1, IL6, PTHLH (PMID 25035110)

The compound results in increased expression of protein:
- PTHLH (PMID 25035110)

Interactions in context:
- PTHLH protein modified form inhibits the reaction [the compound results in increased expression of COL1A1 mRNA] (PMID 25035110)
- PTHLH protein promotes the reaction [the compound results in increased expression of COL1A1 mRNA] (PMID 25035110)
- PTHLH protein modified form inhibits the reaction [the compound results in increased expression of ICAM1 mRNA] (PMID 25035110)
- PTHLH protein modified form inhibits the reaction [the compound results in increased expression of IL6 mRNA] (PMID 25035110)
- PTHLH protein promotes the reaction [the compound results in increased expression of IL6 mRNA] (PMID 25035110)

Compound: Ceruletide (MeSH D002108)
